Organism: Picrophilus torridus (strain ATCC 700027 / DSM 9790 / JCM 10055 / NBRC 100828 / KAW 2/3)

Sub-pathway: FMN from riboflavin (CTP route)
Step 1 of 1: Riboflavin kinase, gene ribK (PTO0969), UniProt Q6L0E8, EC 2.7.1.161
  riboflavin + CTP = CDP + FMN + H(+) [RHEA:25021]
  Cofactors: Mg(2+)

Pathway: FMN biosynthesis (cofactor biosynthesis) in Picrophilus torridus (strain ATCC 700027 / DSM 9790 / JCM 10055 / NBRC 100828 / KAW 2/3).
